Organism: Homo sapiens

Complexes listed under this subunit:
[this subunit] x2 [PDB; PDB:2f5y, PDB:3fbk]

Subunit: RGS3